2-deoxy-D-ribose 1-phosphate degradation in Shewanella woodyi (strain ATCC 51908 / MS32)

Class: Carbohydrate degradation

Sub-pathway: D-glyceraldehyde 3-phosphate and acetaldehyde from 2-deoxy-alpha-D-ribose 1-phosphate
Step 1 of 2: Phosphopentomutase, gene deoB (Swoo_3547), UniProt B1KRP6, EC 5.4.2.7
  2-deoxy-alpha-D-ribose 1-phosphate = 2-deoxy-D-ribose 5-phosphate [RHEA:27658]
  alpha-D-ribose 1-phosphate = D-ribose 5-phosphate [RHEA:18793]
  Cofactors: Mn(2+)
  Location: Cytoplasm
  Function: Isomerase that catalyzes the conversion of deoxy-ribose 1-phosphate (dRib-1-P) and ribose 1-phosphate (Rib-1-P) to deoxy-ribose 5-phosphate (dRib-5-P) and ribose 5-phosphate (Rib-5-P), respectively.
  Evidence for the pathway: by sequence model
Step 2 of 2: Deoxyribose-phosphate aldolase, gene deoC (Swoo_3549), UniProt B1KRP8, EC 4.1.2.4
  2-deoxy-D-ribose 5-phosphate = D-glyceraldehyde 3-phosphate + acetaldehyde [RHEA:12821]
  Location: Cytoplasm
  Evidence for the pathway: by sequence model
